HCAR1 (Homo sapiens): relations recorded in Comparative Toxicogenomics Database

HCAR1 is affected by 17beta-estradiol [PMID 31614463]; 2-palmitoylglycerol [PMID 37199045]; 4,4'-sulfonyldiphenol [PMID 27685785]; S-(1,2-dichlorovinyl)-L-cysteine [PMID 35811015]; aflatoxin B1 [PMID 22100608]; aristolochic acid A [PMID 33212167]; birabresib [PMID 35486664]; bisphenol A [PMID 31601247]; copper(II) sulfate [PMID 19549813]; dimethyl sulfoxide [PMID 24834073]; fulvestrant [PMID 31601247]; lipopolysaccharide [PMID 35811015]; menadione [PMID 20044591]; tris(2-butoxyethyl) phosphate [PMID 29024780].